tetrachloroisophthalonitrile
Spea multiplicata, Comparative Toxicogenomics Database, MeSH C005806

Effects on cell and tissue processes:
- tetrachloroisophthalonitrile affects amphibian larval development, in Tail (PMID 23866729)
